# The SPP1 Holin (SPP1 Holin) Family (TC 1.E.31)

Transporter Classification Database family. Class 1: Channels/Pores; subclass 1.E: Holins.

The SPP1 Holin Family consists of proteins of 90 - 160 aas with two TMSs